Module: Heparan sulfate degradation
KEGG module M00078
Class: Pathway modules > Glycan metabolism > Glycosaminoglycan metabolism

Reaction steps:
1) Heparan sulfate => (GlcA)2 (GlcN)1 (GlcNAc)1 (LIdoA)1 (S)4. Heparan sulfate + H2O <=> Heparan sulfate + G13034 (R07811, EC 3.2.1.166, 3.2.1.-); catalysed by heparanase (HPSE, K07964), heparanase 2 (HPSE2, K07965). Genes: human HPSE, HPSE2; Arabidopsis GUS2, GUS3, GUS1.
2) (GlcA)2 (GlcN)1 (GlcNAc)1 (LIdoA)1 (S)4 => (GlcA)2 (GlcN)1 (GlcNAc)1 (LIdoA)1 (S)3. G13034 + H2O <=> G13035 + Sulfate (R07812, EC 3.1.6.13); catalysed by iduronate 2-sulfatase (IDS, K01136). Genes: human IDS.
3) (GlcA)2 (GlcN)1 (GlcNAc)1 (LIdoA)1 (S)3 => (GlcA)2 (GlcN)1 (GlcNAc)1 (S)3. G13035 + H2O <=> G13036 + L-Iduronic acid (R07813, EC 3.2.1.76); catalysed by L-iduronidase (IDUA, K01217). Genes: human IDUA.
4) (GlcA)2 (GlcN)1 (GlcNAc)1 (S)3 => (GlcA)2 (GlcN)1 (GlcNAc)1 (S)2. G13036 + H2O <=> G13037 + Sulfate (R07814, EC 3.10.1.1); catalysed by N-sulfoglucosamine sulfohydrolase (SGSH, K01565). Genes: human SGSH.
5) (GlcA)2 (GlcN)1 (GlcNAc)1 (S)2 => (GlcA)2 (GlcNAc)2 (S)2. Acetyl-CoA + G13037 <=> CoA + G13038 (R07815, EC 2.3.1.78); catalysed by heparan-alpha-glucosaminide N-acetyltransferase (HGSNAT, K10532). Genes: human HGSNAT; Arabidopsis AT5G27730.
6) (GlcA)2 (GlcNAc)2 (S)2 => (GlcA)2 (GlcNAc)1 (S)2. G13038 + H2O <=> G13039 + N-Acetyl-D-glucosamine (R07816, EC 3.2.1.50); catalysed by alpha-N-acetylglucosaminidase (NAGLU, K01205). Genes: human NAGLU; Arabidopsis CYL1.
7) (GlcA)2 (GlcNAc)1 (S)2 => (GlcA)2 (GlcNAc)1 (S)1. G13039 + H2O <=> G13040 + Sulfate (R07817, EC 3.1.6.18).
8) (GlcA)2 (GlcNAc)1 (S)1 => (GlcA)1 (GlcNAc)1 (S)1. G13040 + H2O <=> G09660 + D-Glucuronate (R07818, EC 3.2.1.31); catalysed by beta-glucuronidase (uidA, GUSB, K01195). Genes: human GUSB; E. coli uidA.
9) (GlcA)1 (GlcNAc)1 (S)1 => (GlcA)1 (GlcNAc)1. G09660 + H2O <=> G02632 + Sulfate (R07819, EC 3.1.6.14); catalysed by N-acetylglucosamine-6-sulfatase (GNS, K01137). Genes: human GNS.

Required orthologs, block by block:
1) heparanase (HPSE, K07964) or heparanase 2 (HPSE2, K07965)
2) iduronate 2-sulfatase (IDS, K01136)
3) L-iduronidase (IDUA, K01217)
4) N-sulfoglucosamine sulfohydrolase (SGSH, K01565)
5) heparan-alpha-glucosaminide N-acetyltransferase (HGSNAT, K10532)
6) alpha-N-acetylglucosaminidase (NAGLU, K01205)
7) a step with no known enzyme
8) beta-glucuronidase (uidA, GUSB, K01195)
9) N-acetylglucosamine-6-sulfatase (GNS, K01137)

Logical definition:
(K07964,K07965) K01136 K01217 K01565 K10532 K01205 -- K01195 K01137

Organisms with the complete set:
  493 genomes: Animals 493
  Including Homo sapiens (human), Mus musculus (house mouse)

Pathways:
  Glycosaminoglycan degradation (map00531)
  Metabolic pathways (map01100)
